PSMD12: pathway-derived functional interactions
Reactome functional interaction network. Organism: Homo sapiens.

- PSMD12 acts on [catalysis] AMER1, ANAPC1, ANAPC10, ANAPC11, ANAPC15, ANAPC16, ANAPC2, ANAPC4, ANAPC5, ANAPC7, APC, APOBEC3G, AURKA, AURKB, AXIN1, AXIN2, BIRC2, BIRC3, BTRC, BUB1B, BUB3, CCDC22, CCND1, CCNE1, CCNE2, CD4, CD40, CD40LG, CDC16, CDC20, CDC23, CDC25A, CDC26, CDC27, CDC6, CDK1, CDK2, CDKN1A, CDKN1B, CFTR, CKS1B, COMMD1, COP1, CRY1, CRY2, CSNK1A1, CTNNB1, CUL1, CUL2, CUL3, CUL5, DVL1, DVL2, DVL3, EGLN1, EGLN3, ELOB, ELOC, EPAS1, FBXL7, FBXO5, FZR1, GLI1, GLI2, GLI3, GMNN, GSK3B, GTSE1, HECW1, HIF1A, HIF3A, HIVEP3, HNRNPD, ITCH, KLHL12, LIMD1, LTA, LTB, LTBR, MAD2L1, MAP3K14, MAPK6, NF1, NFE2L2, NFKB1, NFKB2, NFKBIA, NFKBIB, NFKBIE, NOTCH4, NUMB, OAZ1, OAZ2, OAZ3, ODC1, ORC1, PAK2, PER1, PER2, PLK1, PRICKLE1, PTEN, PTTG1, RB1, RBX1, REL, RELA, RELB, RNF146, ROBO3, RPS27A, RUNX2, RUNX3, SHH, SKP1, SKP2, SMURF2, SPOP, SPRED1, SUFU, TNF, TNFRSF11A, TNFRSF12A, TNFRSF13C, TNFRSF1B, TNFSF11, TNFSF12, TNFSF13B, TNFSF14, TNKS, TNKS2, TP53, TP73, TRAF2, TRAF3, UBA52, UBB, UBC, UBE2C, UBE2D1, UBE2E1, UBE2S, UBXN7, VHL, WWP1, ZSWIM8.
- PSMD12 is functionally linked, without direction, to [same complex, shared input] ADRM1, HEL-S-275, NEDD8, NUB1, PAAF1, PSMA1, PSMA2, PSMA3, PSMA4, PSMA5, PSMA6, PSMA7, PSMA8, PSMB1, PSMB2, PSMB3, PSMB4, PSMB5, PSMB6, PSMB7, PSMC1, PSMC2, PSMC3, PSMC4, PSMC5, PSMC6, PSMD1, PSMD10, PSMD11, PSMD13, PSMD14, PSMD2, PSMD3, PSMD4, PSMD5, PSMD6, PSMD7, PSMD8, PSME4, RIPPLY2, RPN2, SEM1, TBX6, UBD, UCHL5, USP14.